Organism: Homo sapiens
Source: Ramilowski location, location

Members (6):
1. CATSPER1, CATSPER2, CATSPER3, CATSPER4, CATSPERD, SLC9C1

Category: flagellum membrane